A compound

## Properties
- Formula: C21H17F4NO3S2
- Exact mass: 471.0586
- Mol weight: 471.49

Name of this compound: GW 0742
KEGG compound C15625

## Cross-references
- CAS: 317318-84-6
- PubChem: 17396615
- PDB-CCD: GW0[PDBj]
- NIKKAJI: J2.054.791J
